alpha-mannan degradation locus of Bacteroides thetaiotaomicron (PUL0375)
============================================================

Experimentally studied polysaccharide utilization locus (dbCAN-PUL).
Substrate: alpha-mannan
Direction: degradation
Organism: Bacteroides thetaiotaomicron
Genome: AE015928.1, 3254829-3288563
Loci: BT_2615-BT_2633
Evidence: microarray, qPCR
PMID: 18996345
CAZyme families: GH97,GH67,GH76,GH92,GH76,GH125
Paper: Mucosal glycan foraging enhances fitness and transmission of a saccharolytic human gut bacterial symbiont. 18996345, Cell Host Microbe. 2008 Nov 13;4(5):447-57. doi: 10.1016/j.chom.2008.09.007.

The distal human gut is a microbial bioreactor that digests complex carbohydrates. The strategies evolved by gut microbes to sense and process diverse glycans have important implications for the assembly and operation of this ecosystem. The human gut-derived bacterium Bacteroides thetaiotaomicron forages on both host and dietary glycans. Its ability to target these substrates resides in 88 polysaccharide utilization loci (PULs), encompassing 18% of its genome. Whole genome transcriptional profiling and genetic tests were used to define the mechanisms underlying host glycan foraging in vivo and in vitro. PULs that target all major classes of host glycans were identified. However, mucin O-glycans are the principal host substrate foraged in vivo. Simultaneous deletion of five genes encoding ECF-sigma transcription factors, which activate mucin O-glycan utilization, produces defects in bacterial persistence in the gut and in mother-to-offspring transmission. Thus, PUL-mediated glycan catabolism is an important component in gut colonization and may impact microbiota ecology.

Genes in order:

BT_2615, 1-1293 (-)
BT_2616, 1617-1892 (+)
BT_2617, 1868-3274 (-)
BT_2618, 3741-5021 (-): transcription factor, HTH_8,DBD-SUPERFAMILY + 0037176
BT_2619, 5026-7398 (-): signal transduction protein, HisKA,HATPase_c,Response_reg
BT_2620, 8080-10029 (-): CAZyme, GH97
BT_2621, 10055-11365 (-)
BT_2622, 11374-13542 (-): CAZyme, GH67
BT_2623, 13639-15192 (-): CAZyme, GH76
BT_2624, 15208-16173 (-)
BT_2625, 16185-18167 (-)
BT_2626, 18178-21282 (-): transporter, TC 1.B.14.6.1
BT_2627, 21316-22620 (-)
BT_2628, 23111-27148 (-): transcription factor, HTH_AraC,DBD-SUPERFAMILY + 0035607
BT_2629, 27359-29641 (+): CAZyme, GH92
BT_2630, 29695-30645 (+)
BT_2631, 30698-31855 (+): CAZyme, GH76
BT_2632, 31915-33360 (+): CAZyme, GH125
BT_2633, 33469-33735 (+)